Organism: Homo sapiens
Source: CollecTRI2
Regulator class: transcription cofactor
Content: signed links from curated resources and from text mining of abstracts (ExTRI2); counts in brackets are statements of an increase or a decrease

Activated targets (19):
- ABL1 (ABL proto-oncogene 1, non-receptor tyrosine kinase): ExTRI2; PMID 16484222
- AHR (aryl hydrocarbon receptor): ExTRI2 (6 up, 0 down); PMID 19015043, 20354146, 16762319
- AR (androgen receptor): ExTRI2, TRRUST (27 up, 0 down); PMID 16110473, 18156210, 18757426, 12068007, 19153072, 24122203, 12858356, 9576916 and 17 more
- CD63 (CD63 molecule): ExTRI2; PMID 35047450, 34265052
- ESR1 (estrogen receptor 1): ExTRI2 (2 up, 0 down); PMID 15772083, 8643607
- GPX4 (glutathione peroxidase 4): ExTRI2; PMID 37017983
- JUN (Jun proto-oncogene, AP-1 transcription factor subunit): ExTRI2; PMID 16484222
- KLK3 (kallikrein related peptidase 3): ExTRI2, TRRUST, SIGNOR (4 up, 0 down); PMID 18649734, 12124798
- LYVE1 (lymphatic vessel endothelial hyaluronan receptor 1): ExTRI2 (3 up, 0 down); PMID 17011702
- MAL (mal, T cell differentiation protein (MAL blood group)): ExTRI2; PMID 25338512
- MAPK15 (mitogen-activated protein kinase 15): ExTRI2; PMID 16484222
- NR3C1 (nuclear receptor subfamily 3 group C member 1): ExTRI2; PMID 8643607
- PDGFB (platelet derived growth factor subunit B): ExTRI2; PMID 23327964
- PGR (progesterone receptor): ExTRI2; PMID 8643607
- PPARG (peroxisome proliferator activated receptor gamma): ExTRI2; PMID 10347167
- RXRA (retinoid X receptor alpha): ExTRI2; PMID 12897377
- SLC40A1 (solute carrier family 40 member 1): ExTRI2; PMID 36040578
- TFF1 (trefoil factor 1): ExTRI2, TRRUST (2 up, 0 down); PMID 15772083
- VDR (vitamin D receptor): ExTRI2 (3 up, 0 down); PMID 15805579

Repressed targets (9):
- CDKN1A (cyclin dependent kinase inhibitor 1A): ExTRI2; PMID 29435183
- FTH1 (ferritin heavy chain 1): ExTRI2 (1 up, 4 down); PMID 38150751, 29435183, 33421769, 35933500, 37315914
- FTMT (ferritin mitochondrial): ExTRI2; PMID 32810738
- HMGB1 (high mobility group box 1): ExTRI2; PMID 36552889
- IREB2 (iron responsive element binding protein 2): ExTRI2; PMID 36742433
- KLF11 (KLF transcription factor 11): ExTRI2; PMID 37642832
- PPARA (peroxisome proliferator activated receptor alpha): ExTRI2 (2 up, 2 down); PMID 12897377
- RET (ret proto-oncogene): ExTRI2 (1 up, 1 down); PMID 20083851, 8806700, 11255259
- TG (thyroglobulin): ExTRI2; PMID 10821536

Targets with no sign in the literature, given a positive sign by the database's default rules (2):
- CNTN1 (contactin 1): ExTRI2; PMID 26722434
- KLK2 (kallikrein related peptidase 2): ExTRI2; PMID 12124798

Regulator: NCOA4 (nuclear receptor coactivator 4)
